CSRNP1: innate immunity interactions
Curated in InnateDB. Organism: Homo sapiens.

- AQP1 interacts with CSRNP1 (physical association). two hybrid, PMID 25416956